Steps of a mouse lipid pathway (LIPID MAPS):

Start: LPA [1-acyl-sn-glycero-3-phosphate], LMGP10050000, formed by Gpam
1. LPA => PA [1,2-diacyl-sn-glycero-3-phosphate], LMGP10010000; enzyme: Agpat4, Agpat6
2. PA => 1,2-DG [1,2-diacyl-sn-glycerol], LMGL02010000; enzyme: Ppap2a
3. 1,2-DG => PC [1,2-diacyl-sn-glycero-3-phosphocholine], LMGP01010000; enzyme: Chpt1

Name of this entry: Biosynthesis of PC (via CDP-Choline).